Target: S100Z
Organism: Homo sapiens
Identifier: Q8WXG8
Protein name: Protein S100-Z

Regulation collected from pathway and interaction resources:
- CTCF (Transcriptional repressor CTCF) represses transcription of S100Z [ORegAnno, PAZAR, DoRothEA confidence A; PMID 22951020]
- Binding partners, no direction known: S100P [HINT, HPRD, HuRI, Lit-BM-17; PMID 11747429]

Intercellular roles and location: extracellular, intracellular, ligand, secreted